A KEGG ortholog group

## Functional classification
KEGG Orthology (KO) > Brite Hierarchies > Protein families: metabolism > Peptidases and inhibitors
Peptidases and inhibitors > Metallo peptidases > Family M3

Name of this ortholog: metallopeptidase MepB
KEGG ortholog K13726
Symbol: MEPB
EC: 3.4.24.-

## References
Ibrahim-Granet O and D'Enfert C. The Aspergillus fumigatus mepB gene encodes an 82 kDa intracellular metalloproteinase structurally related to mammalian thimet oligopeptidases. Microbiology 143 ( Pt 7):2247-53 (1997) PMID:9245813
